Causal activity model. Organism: Mus musculus.

1. activity of Krt14 [PMID 30305288]
   occurs in: smooth muscle cell [PMID 30305288]
2. activity of Kit [PMID 30305288]
   occurs in: submandibular gland [PMID 30305288]
3. activity of Krt14 [PMID 30305288]
   is causally upstream of or within response to radiation [PMID 30305288]

Gene products: Kit, Krt14

Model: Kit, Krt14 mouse PMID:30305288